Pathway figure: Targeting the eicosanoid pathway in hepatocellular carcinoma
Paper: Targeting the eicosanoid pathway in hepatocellular carcinoma. Anshuli Razdan, et al. Am J Cancer Res. 2021;11(6):2456-2476. PMC8263695, F1
Possible Homo sapiens genes, matched automatically to the figure's text: PGF, MT-CO2, MT-CO1

Caption: Brief overview of the eicosanoid pathway. Membrane phospholipids are acted upon by members of the PLA2 family, most commonly cPLA2α, which then releases AA. Once released, AA can undergo metabolism by three major pathways, the COX pathway, LOX pathway, or CYP pathway to release various different types of eicosanoids, including PGs, TXs, LTs, HETEs, and EETs. Some of the major eicosanoids produced and the enzymes responsible for their synthesis have been shown here. PLA2: phospholipase A2, AA: arachidonic acid, COX: cyclooxygenase, LOX: lipoxygenase, CYP: cytochrome P450, PGs: prostaglandins, TXs: thromboxanes, LTs: leukotrienes, HETEs: hydroxyeicosatetraenoic acids, EETs: epoxyeicosatrienoic acids.
